MNXR163650: RXN-11389.c

Reaction: 4-(3-methylbut-2-enyl)-L-abrine = chanoclavine-I
Not balanced or not checked.
Compounds:
- 4-(3-methylbut-2-enyl)-L-abrine (MNXM10185; chebi:67248), C17H22N2O2, charge 0, SMILES C[NH2+][C@@H](CC1=CNC2=CC=CC(CC=C(C)C)=C12)C(=O)[O-]
- chanoclavine-I (MNXM10913; chebi:72949), C16H21N2O, charge 1, SMILES C[NH2+][C@@H]1CC2=CNC3=C2C(=CC=C3)[C@H]1/C=C(\C)CO

The same reaction in each source database:
- KEGG R12104: 4-Dimethylallyl-L-abrine <=> Chanoclavine-I
- ModelSEED rxn21772 (RXN-11389.c): 4-DMA L-abrine = chanoclavin
